# Glycoprotein Ib-IX-V complex

Organism: Homo sapiens
Source: CORUM
Cell line: platelets
Purification: coimmunoprecipitation
Reference: PMID 1730602

Subunits (4):
- GP1BA (glycoprotein Ib platelet subunit alpha): Platelet glycoprotein Ib alpha chain
- GP5 (glycoprotein V platelet): Platelet glycoprotein V
- GP1BB (glycoprotein Ib platelet subunit beta): Platelet glycoprotein Ib beta chain
- GP9 (glycoprotein IX platelet): Platelet glycoprotein IX

Synonyms: GPIb-IX-V complex; GP1BA-GP1BB-GP9-GP5 complex
Functions: platelet activation
Disease: GPV and GPIb-IX are deficient in the Bernard-Soulier syndrome, a bleeding disorder characterized by giant platelets and defective interaction with von Willebrand factor.
